Organism: Mus musculus

Receptors in cell-cell communication lists:
1. Ptpra (Receptor-type tyrosine-protein phosphatase alpha): listed by ConnectomeDB2025; inferred from the human pair; PMID 36178190

Ligand: Gas1
Protein name: Growth arrest-specific protein 1